Organism: Geotalea daltonii (strain DSM 22248 / JCM 15807 / FRC-32) (Geobacter daltonii)

Sub-pathway: L-glutamate 5-semialdehyde from L-glutamate
Step 1 of 2: Glutamate 5-kinase, gene proB (Geob_0607), UniProt B9M0D5, EC 2.7.2.11
  L-glutamate + ATP = L-glutamyl 5-phosphate + ADP [RHEA:14877]
  Location: Cytoplasm
  Evidence for the pathway: by sequence model
Step 2 of 2: Gamma-glutamyl phosphate reductase, gene proA (Geob_0608), UniProt B9M0D6, EC 1.2.1.41
  L-glutamate 5-semialdehyde + phosphate + NADP(+) = L-glutamyl 5-phosphate + NADPH + H(+) [RHEA:19541]
  Location: Cytoplasm
  Evidence for the pathway: by sequence model

Pathway: L-proline biosynthesis (amino-acid biosynthesis) in Geotalea daltonii (strain DSM 22248 / JCM 15807 / FRC-32) (Geobacter daltonii).
